EC 1.14.13.142: 3-ketosteroid 9alpha-monooxygenase (BRENDA)
Synonyms: 3-ketosteroid 9alpha-hydroxylase, 3-ketosteroid-9alpha-hydroxylase, KSH, KshA, KshA1, KshA2, KshA3, KshA4, KshA5, KshAB, KshB